Reaction: S-adenosyl-L-homocysteine (MNXM1102167) + a trans-delta18-37-hydroxy-20,38-dimethyl-C58:1-[acp] (MNXM13104) + H(+) (MNXM1) = S-adenosyl-L-methionine (MNXM1363767) + a cis-delta19-37-hydroxy-38-methyl-C57:1-[acp] (MNXM8435)
Mass and charge balanced.
Compounds:
- S-adenosyl-L-homocysteine (MNXM1102167; chebi:57856), C14H20N6O5S, charge 0, SMILES NC1=NC=NC2=C1N=CN2[C@@H]1O[C@H](CSCC[C@H]([NH3+])C(=O)[O-])[C@@H](O)[C@H]1O
- a trans-delta18-37-hydroxy-20,38-dimethyl-C58:1-[acp] (MNXM13104; metacycM:trans-D18-37-OH-38-Me-C58-1-ACPs), C72H137N3O10PS*2, charge -1, SMILES [*]N[C@@H](COP(=O)([O-])OCC(C)(C)[C@@H](O)C(=O)NCCC(=O)NCCSC(=O)CCCCCCCCCCCCCCCCC/C=C/C(C)CCCCCCCCCCCCCCCC(O)C(C)CCCCCCCCCCCCCCCCCC)C([*])=O
- H(+) (MNXM1; mnx:PROTON), H, charge 1, SMILES [H+]
- S-adenosyl-L-methionine (MNXM1363767; chebi:59789), C15H23N6O5S, charge 1, SMILES C[S+](CC[C@H]([NH3+])C(=O)[O-])C[C@H]1O[C@@H](N2C=NC3=C2N=CN=C3N)[C@H](O)[C@@H]1O
- a cis-delta19-37-hydroxy-38-methyl-C57:1-[acp] (MNXM8435; metacycM:cis-D19-37-OH-38-Me-C57-1-ACPs), C71H135N3O10PS*2, charge -1, SMILES [*]N[C@@H](COP(=O)([O-])OCC(C)(C)[C@@H](O)C(=O)NCCC(=O)NCCSC(=O)CCCCCCCCCCCCCCCCC/C=C\CCCCCCCCCCCCCCCCC(O)C(C)CCCCCCCCCCCCCCCCCC)C([*])=O

The same reaction in each source database:
- MetaCyc: S-adenosyl-L-methionine + a cis-delta19-37-hydroxy-38-methyl-C57:1-[acp] => a trans-delta18-37-hydroxy-20,38-dimethyl-C58:1-[acp] + S-adenosyl-L-homocysteine + H+
- ModelSEED: S-Adenosyl-L-methionine + a cis-delta19-37-hydroxy-38-methyl-C57:1-[acp] = S-Adenosyl-homocysteine + H+ + a trans-delta18-37-hydroxy-38-methyl-C58:1-[acp]

Names: cis-Delta19-37-hydroxy-38-methyl-C57:1-[acp] methylase/isomerase; cis-delta19-37-hydroxy-38-methyl-C57:1-[acp] methylase/isomerase
EC numbers: 2.1.1
Source identifiers: MetaCyc RXN1G-3232, ModelSEED rxn43973
MetaNetX MNXR123540
